Gas Chromatography/Mass Spectrometry-Based Metabolomic Profiling Reveals Alterations in Mouse Plasma and Liver in Response to Fava Beans
Gas Chromatography/Mass Spectrometry-Based Metabolomic Profiling Reveals Alterations in Mouse Plasma and Liver in Response to Fava Beans. Man Xiao, et al. PLoS One. 2016;11(3):e0151103. PMC4794218, F7

Putative metabolic pathways were inferred from changes of the intermediates levels in the liver and plasma of the G6PDx-FB mice. Red indicates the significantly elevated metabolites relative to those in the controls. Green shows significantly reduced metabolites relative to those in the controls.
